asperfuranone biosynthetic gene cluster (FunBGCs FBGC00221)

Organism: Aspergillus nidulans FGSC A4
Core enzymes: NR-PKS, HR-PKS

Genes, in cluster order
- afoG (ANIA_01036; XP_658640.1; 2527 aa, +): polyketide synthase AfoG
- ANIA_11287 (XP_050469079.1; 88 aa, +): hypothetical protein ANIA_11287
- afoF (ANIA_01035; XP_658639.1; 481 aa, -): FAD-linked oxidoreductase AfoF
- afoE (ANIA_01034; XP_658638.1; 2758 aa, -): polyketide synthase AfoE
- afoD (ANIA_01033; XP_658637.1; 440 aa, -): FAD-dependent monooxygenase AfoD
- afoC (ANIA_01032; XP_658636.1; 297 aa, +): hydrolase AfoC
- afoB (ANIA_01031; XP_658635.1; 538 aa, +): major facilitator superfamily transporter AfoB
- ANIA_01030 (XP_658634.1; 405 aa, -): dehydrogenase ANIA_01030
- afoA (ANIA_01029; XP_658633.1; 666 aa, +): transcription factor AfoA

References: PMID 19199437, doi:10.1021/ja8088185